A KEGG organism pathway
Organism: Homo sapiens (human) (Eukaryotes > Animals > Mammals > Primates)

Genes:
* UBA2 (10054): ubiquitin like modifier activating enzyme 2 [K10685; EC 6.2.1.45]
* SAE1 (10055): SUMO1 activating enzyme subunit 1 [K10684; EC 6.2.1.45]
* HUWE1 (10075): HECT, UBA and WWE domain containing E3 ubiquitin protein ligase 1 [K10592; EC 2.3.2.26]
* STUB1 (10273): STIP1 homology and U-box containing protein 1 [K09561; EC 2.3.2.27]
* UBE4B (10277): ubiquitination factor E4B [K10597; EC 2.3.2.27]
* ANAPC10 (10393): anaphase promoting complex subunit 10 [K03357]
* PIAS3 (10401): protein inhibitor of activated STAT 3 [K16064; EC 2.3.2.-]
* UBE2E3 (10477): ubiquitin conjugating enzyme E2 E3 [K06689, K20217; EC 2.3.2.23, 2.3.2.23]
* WWP1 (11059): WW domain containing E3 ubiquitin protein ligase 1 [K05633; EC 2.3.2.26]
* WWP2 (11060): WW domain containing E3 ubiquitin protein ligase 2 [K05630; EC 2.3.2.26]
* UBE2C (11065): ubiquitin conjugating enzyme E2 C [K06688; EC 2.3.2.23]
* ERCC8 (1161): ERCC excision repair 8, CSA ubiquitin ligase complex subunit [K10570]
* UBE2J2 (118424): ubiquitin conjugating enzyme E2 J2 [K04554; EC 2.3.2.23]
* ANAPC16 (119504): anaphase promoting complex subunit 16 [K25229]
* UBE2QL1 (134111): ubiquitin conjugating enzyme E2 QL1 [K10582; EC 2.3.2.23]
* UBE2F (140739): ubiquitin conjugating enzyme E2 F (putative) [K10687; EC 2.3.2.34]
* UBE2U (148581): ubiquitin conjugating enzyme E2 U [K10584; EC 2.3.2.23]
* DDB1 (1642): damage specific DNA binding protein 1 [K10610]
* DDB2 (1643): damage specific DNA binding protein 2 [K10140]
* UBOX5 (22888): U-box domain containing 5 [K10600; EC 2.3.2.27]
* TRIM32 (22954): tripartite motif containing 32 [K10607; EC 2.3.2.27]
* RHOBTB2 (23221): Rho related BTB domain containing 2 [K07868]
* FBXW11 (23291): F-box and WD repeat domain containing 11 [K03362]
* MGRN1 (23295): mahogunin ring finger 1 [K10604; EC 2.3.2.27]
* NEDD4L (23327): NEDD4 like E3 ubiquitin protein ligase [K13305; EC 2.3.2.26]
* CBLC (23624): Cbl proto-oncogene C [K04707, K22518; EC 2.3.2.27, 2.3.2.27]
* PPIL2 (23759): peptidylprolyl isomerase like 2 [K10598; EC 5.2.1.8]
* CDC26 (246184): cell division cycle 26 [K03359]
* ANAPC13 (25847): anaphase promoting complex subunit 13 [K12456]
* RCHY1 (25898): ring finger and CHY zinc finger domain containing 1 [K10144; EC 2.3.2.27]
* ANAPC15 (25906): anaphase promoting complex subunit 15 [K25228]
* HERC4 (26091): HECT and RLD domain containing E3 ubiquitin protein ligase 4 [K10615; EC 2.3.2.26]
* FBXO2 (26232): F-box protein 2 [K10099]
* FBXW8 (26259): F-box and WD repeat domain containing 8 [K10264]
* FBXO4 (26272): F-box protein 4 [K10291]
* UBE2S (27338): ubiquitin conjugating enzyme E2 S [K10583; EC 2.3.2.23]
* PRPF19 (27339): pre-mRNA processing factor 19 [K10599; EC 2.3.2.27]
* ANAPC2 (29882): anaphase promoting complex subunit 2 [K03349]
* ANAPC4 (29945): anaphase promoting complex subunit 4 [K03351]
* UBE2K (3093): ubiquitin conjugating enzyme E2 K [K04649; EC 2.3.2.23]
* AIRE (326): autoimmune regulator [K10603]
* BIRC2 (329): baculoviral IAP repeat containing 2 [K16060]
* BIRC3 (330): baculoviral IAP repeat containing 3 [K16060]
* XIAP (331): X-linked inhibitor of apoptosis [K04725; EC 2.3.2.27]
* NHLRC1 (378884): NHL repeat containing E3 ubiquitin protein ligase 1 [K10602; EC 2.3.2.27]
* UBE2NL (389898): ubiquitin conjugating enzyme E2 N like (gene/pseudogene) [K10580; EC 2.3.2.23]
* MDM2 (4193): MDM2 proto-oncogene [K06643; EC 2.3.2.27]
* MAP3K1 (4214): mitogen-activated protein kinase kinase kinase 1 [K04416; EC 2.7.11.25]
* MID1 (4281): midline 1 [K08285; EC 2.3.2.27]
* TRIM37 (4591): tripartite motif containing 37 [K10608; EC 2.3.2.27]
* NEDD4 (4734): NEDD4 E3 ubiquitin protein ligase [K10591; EC 2.3.2.26]
* PRKN (5071): parkin RBR E3 ubiquitin protein ligase [K04556; EC 2.3.2.31]
* FZR1 (51343): fizzy and cell division cycle 20 related 1 [K03364]
* UBR5 (51366): ubiquitin protein ligase E3 component n-recognin 5 [K10593; EC 2.3.2.26]
* ANAPC5 (51433): anaphase promoting complex subunit 5 [K03352]
* ANAPC7 (51434): anaphase promoting complex subunit 7 [K03354]
* UBE2J1 (51465): ubiquitin conjugating enzyme E2 J1 [K10578; EC 2.3.2.23]
* ANAPC11 (51529): anaphase promoting complex subunit 11 [K03358]
* PIAS4 (51588): protein inhibitor of activated STAT 4 [K16065; EC 2.3.2.27]
* UBE2D4 (51619): ubiquitin conjugating enzyme E2 D4 [K06689; EC 2.3.2.23]
* PML (5371): PML nuclear body scaffold [K10054; EC 2.3.2.-]
* UBE2R2 (54926): ubiquitin conjugating enzyme E2 R2 [K02207; EC 2.3.2.23]
* DET1 (55070): DET1 partner of COP1 E3 ubiquitin ligase [K10571]
* FANCL (55120): FA complementation group L [K10606; EC 2.3.2.27]
* UBA6 (55236): ubiquitin like modifier activating enzyme 6 [K10699; EC 6.2.1.45]
* UBE2W (55284): ubiquitin conjugating enzyme E2 W [K10688; EC 2.3.2.23, 2.3.2.25]
* FBXW7 (55294): F-box and WD repeat domain containing 7 [K10260]
* UBE2Q1 (55585): ubiquitin conjugating enzyme E2 Q1 [K10582; EC 2.3.2.23]
* KLHL9 (55958): kelch like family member 9 [K10447]
* SMURF1 (57154): SMAD specific E3 ubiquitin protein ligase 1 [K04678; EC 2.3.2.26]
* BIRC6 (57448): baculoviral IAP repeat containing 6 [K10586; EC 2.3.2.23]
* RPS27A (6233): ribosomal protein S27a [K02977]
* UBE2O (63893): ubiquitin conjugating enzyme E2 O [K10581; EC 2.3.2.24]
* COP1 (64326): COP1 E3 ubiquitin ligase [K10143; EC 2.3.2.27]
* ANAPC1 (64682): anaphase promoting complex subunit 1 [K03348]
* SMURF2 (64750): SMAD specific E3 ubiquitin protein ligase 2 [K04678; EC 2.3.2.26]
* SIAH1 (6477): siah E3 ubiquitin protein ligase 1 [K04506; EC 2.3.2.27]
* SKP1 (6500): S-phase kinase associated protein 1 [K03094]
* SKP2 (6502): S-phase kinase associated protein 2 [K03875]
* UBE2Z (65264): ubiquitin conjugating enzyme E2 Z [K10585; EC 2.3.2.23]
* BRCA1 (672): BRCA1 DNA repair associated [K10605; EC 2.3.2.27]
* ELOC (6921): elongin C [K03872]
* ELOB (6923): elongin B [K03873]
* TRAF6 (7189): TNF receptor associated factor 6 [K03175; EC 2.3.2.27]
* UBA52 (7311): ubiquitin A-52 residue ribosomal protein fusion product 1 [K02927]
* UBB (7314): ubiquitin B [K08770]
* UBC (7316): ubiquitin C [K08770]
* UBA1 (7317): ubiquitin like modifier activating enzyme 1 [K03178; EC 6.2.1.45]
* UBA7 (7318): ubiquitin like modifier activating enzyme 7 [K10698; EC 6.2.1.45]
* UBE2A (7319): ubiquitin conjugating enzyme E2 A [K10573; EC 2.3.2.23]
* UBE2B (7320): ubiquitin conjugating enzyme E2 B [K10574; EC 2.3.2.23]
* UBE2D1 (7321): ubiquitin conjugating enzyme E2 D1 [K06689; EC 2.3.2.23]
* UBE2D2 (7322): ubiquitin conjugating enzyme E2 D2 [K06689; EC 2.3.2.23]
* UBE2D3 (7323): ubiquitin conjugating enzyme E2 D3 [K06689; EC 2.3.2.23]
* UBE2E1 (7324): ubiquitin conjugating enzyme E2 E1 [K06689, K20217; EC 2.3.2.23, 2.3.2.23]
* UBE2E2 (7325): ubiquitin conjugating enzyme E2 E2 [K06689, K20217; EC 2.3.2.23, 2.3.2.23]
* UBE2G1 (7326): ubiquitin conjugating enzyme E2 G1 [K10575; EC 2.3.2.23]
* UBE2G2 (7327): ubiquitin conjugating enzyme E2 G2 [K04555; EC 2.3.2.23]
* UBE2H (7328): ubiquitin conjugating enzyme E2 H [K10576; EC 2.3.2.23]
* UBE2I (7329): ubiquitin conjugating enzyme E2 I [K10577]
* UBE2L3 (7332): ubiquitin conjugating enzyme E2 L3 [K04552; EC 2.3.2.23]
* UBE2N (7334): ubiquitin conjugating enzyme E2 N [K10580; EC 2.3.2.23]
* UBE3A (7337): ubiquitin protein ligase E3A [K10587; EC 2.3.2.26]
* VHL (7428): von Hippel-Lindau tumor suppressor [K03871]
* BIRC7 (79444): baculoviral IAP repeat containing 7 [K16061]
* CUL5 (8065): cullin 5 [K10612]
* ITCH (83737): itchy E3 ubiquitin protein ligase [K05632; EC 2.3.2.26]
* SYVN1 (84447): synoviolin 1 [K10601; EC 2.3.2.27]
* CUL4B (8450): cullin 4B [K10609]
* CUL4A (8451): cullin 4A [K10609]
* CUL3 (8452): cullin 3 [K03869]
* CUL2 (8453): cullin 2 [K03870]
* CUL1 (8454): cullin 1 [K03347]
* PIAS1 (8554): protein inhibitor of activated STAT 1 [K04706; EC 2.3.2.-]
* SOCS1 (8651): suppressor of cytokine signaling 1 [K04694]
* CBL (867): Cbl proto-oncogene [K04707; EC 2.3.2.27]
* CBLB (868): Cbl proto-oncogene B [K04707, K22517; EC 2.3.2.27, 2.3.2.27]
* CDC23 (8697): cell division cycle 23 [K03355]
* CDC16 (8881): cell division cycle 16 [K03353]
* HERC3 (8916): HECT and RLD domain containing E3 ubiquitin protein ligase 3 [K10614; EC 2.3.2.26]
* HERC2 (8924): HECT and RLD domain containing E3 ubiquitin protein ligase 2 [K10595; EC 2.3.2.26]
* HERC1 (8925): HECT and RLD domain containing E3 ubiquitin protein ligase family member 1 [K10594; EC 2.3.2.26]
* BTRC (8945): beta-transducin repeat containing E3 ubiquitin protein ligase [K03362]
* UBE3B (89910): ubiquitin protein ligase E3B [K10588; EC 2.3.2.26]
* SOCS3 (9021): suppressor of cytokine signaling 3 [K04696]
* KLHL13 (90293): kelch like family member 13 [K10447]
* UBA3 (9039): ubiquitin like modifier activating enzyme 3 [K10686; EC 6.2.1.64]
* UBE2M (9040): ubiquitin conjugating enzyme E2 M [K10579; EC 2.3.2.34]
* PIAS2 (9063): protein inhibitor of activated STAT 2 [K16063; EC 2.3.2.-]
* UBE2L6 (9246): ubiquitin conjugating enzyme E2 L6 [K04553; EC 2.3.2.23]
* UBE2Q2 (92912): ubiquitin conjugating enzyme E2 Q2 [K10582; EC 2.3.2.23]
* TRIP12 (9320): thyroid hormone receptor interactor 12 [K10590; EC 2.3.2.26]
* UBE4A (9354): ubiquitination factor E4A [K10596; EC 2.3.2.27]
* RNF7 (9616): ring finger protein 7 [K10611]
* UBE3C (9690): ubiquitin protein ligase E3C [K10589; EC 2.3.2.26]
* KEAP1 (9817): kelch like ECH associated protein 1 [K10456]
* CUL7 (9820): cullin 7 [K10613]
* RHOBTB1 (9886): Rho related BTB domain containing 1 [K07868]
* CDC20 (991): cell division cycle 20 [K03363]
* CDC27 (996): cell division cycle 27 [K03350]
* CDC34 (997): cell division cycle 34, ubiquitin conjugating enzyme [K02207; EC 2.3.2.23]
* RBX1 (9978): ring-box 1 [K03868; EC 2.3.2.32]

The pathway described above: Ubiquitin mediated proteolysis - Homo sapiens (human)
KEGG pathway hsa04120
Class: Genetic Information Processing > Folding, sorting and degradation

Protein ubiquitination plays an important role in eukaryotic cellular processes. It mainly functions as a signal for 26S proteasome dependent protein degradation. The addition of ubiquitin to proteins being degraded is performed by a reaction cascade consisting of three enzymes, named E1 (ubiquitin activating enzyme), E2 (ubiquitin conjugating enzyme), and E3 (ubiquitin ligase). Each E3 has specificity to its substrate, or proteins to be targeted by ubiquitination. Many E3s are discovered in eukaryotes and they are classified into four types: HECT type, U-box type, single RING-finger type, and multi-subunit RING-finger type. Multi-subunit RING-finger E3s are exemplified by cullin-Rbx E3s and APC/C. They consist of a RING-finger-containing subunit (RBX1 or RBX2) that functions to bind E2s, a scaffold-like cullin molecule, adaptor proteins, and a target recognizing subunit that binds substrates.

Drugs:
* Idasanutlin (USAN/INN); Subasumstat (USAN/INN); Navtemadlin (USAN/INN); Siremadlin (USAN/INN); Siremadlin succinate (USAN); Milademetan (USAN/INN); Milademetan tosylate (USAN); Brigimadlin (JAN/USAN/INN)

Related pathways:
* Proteasome

References:
* Kamura T. [Cullin-based E3 family] Tanpakushitsu Kakusan Koso 51:1167-72 (2006)
* Matsuda N. [Overview: hereditary disorders caused by dysfunction of ubiquitylation] Tanpakushitsu Kakusan Koso 51:1402-7 (2006)
* Tokunaga F. [E2 ubiquitin-conjugating enzymes: structures and functions] Tanpakushitsu Kakusan Koso 51:1150-6 (2006)
* Nalepa G et al. Drug discovery in the ubiquitin-proteasome system. Nat Rev Drug Discov 5:596-613 (2006) doi:10.1038/nrd2056
* Hsu YJ and Goodman SR. Spectrin and ubiquitination: a review. Cell Mol Biol (Noisy-le-grand) Suppl 51:OL801-7 (2005)
* Hatakeyama S and Nakayama KI. Ubiquitylation as a quality control system for intracellular proteins. J Biochem 134:1-8 (2003) doi:10.1093/jb/mvg106
* Lee J and Zhou P. DCAFs, the missing link of the CUL4-DDB1 ubiquitin ligase. Mol Cell 26:775-80 (2007) doi:10.1016/j.molcel.2007.06.001
